GRK6 (Homo sapiens): relations recorded in Comparative Toxicogenomics Database
Gene-to-gene relations here were derived automatically, often by joining two papers through a shared chemical. They need not mean that one gene acts on the other.

GRK6 controls expression of MIR190A [PMID 24334028].
GRK6 has its expression controlled by NOG [PMID 27188386].
GRK6 is affected by 2-palmitoylglycerol [PMID 37199045]; CGP 52608 [PMID 28238834]; Selenium [PMID 19244175]; acrolein [PMID 32699268, 32845096]; all-trans-retinoic acid [PMID 33167477]; alpha-pinene [PMID 32699268]; aristolochic acid A [PMID 33212167]; belinostat [PMID 27188386]; bisphenol A [PMID 25181051, 26186136, 33221593, 36232920]; caffeine [PMID 35688186]; cisplatin [PMID 27392435]; copper(II) sulfate [PMID 19549813]; coumestrol [PMID 19167446]; disodium selenite [PMID 18175754]; dorsomorphin [PMID 27188386]; doxorubicin [PMID 29803840]; entinostat [PMID 26272509, 27188386]; lead(0) [PMID 19921347]; methylmercury chloride [PMID 28001369]; ozone [PMID 32699268, 32845096, 35430440]; paracetamol [PMID 29067470]; selenomethionine [PMID 17222674]; sunitinib [PMID 31533062]; valproic acid [PMID 29154799]; volatile organic compound [PMID 32699268].
GRK6 is in a complex with RORA.